# Man9GlcNAc2-[protein]2-alpha-mannohydrolase (configuration-inverting)
KEGG reaction R12477

Equation
G00374 + H2O <=> G00272 + D-Mannose

Compounds
  H2O (C00001, H2O)
  D-Mannose (C00159, C6H12O6)

Enzymes
  endoplasmic reticulum Man9GlcNAc2 1,2-alpha-mannosidase (EC 3.2.1.209)
